EFM5 (SGD:S000003233)
Organism: Saccharomyces cerevisiae S288C
Type: Gene Ontology causal activity model

Annotated activities:
- EFM5 acts in peptidyl-lysine trimethylation (input TEF1) [direct assay: PMID 26545399]
- EFM5 has protein-lysine N-methyltransferase activity; input TEF1 [mutant phenotype: PMID 25446118]
Other statements:
- EFM5 (located in cytoplasm) [high throughput direct assay: PMID 14562095]